tRNA nucleotidyltransferase
Rhea reaction RHEA:10628 (part 2 of 2)

Enzyme classification: EC 2.7.7.56, tRNA nucleotidyltransferase
Equation: tRNA(n+1) + phosphate = tRNA(n) + a ribonucleoside 5'-diphosphate
Left side:
- tRNA(n+1): POLYMER:17344; formula H2O(C5H7O6PR)n+1, charge (0)(-1)n+1; polymer of CHEBI:173114
- phosphate [hydrogenphosphate]: CHEBI:43474; formula HO4P, charge -2; SMILES O=P([O-])([O-])O
Right side:
- tRNA(n): POLYMER:17343; formula H2O(C5H7O6PR)n, charge (0)(-1)n; polymer of CHEBI:173114
- a ribonucleoside 5'-diphosphate [nucleoside 5'-diphosphate(3−)]: CHEBI:57930; formula C5H8O10P2R, charge -3; SMILES *[C@@H]1O[C@H](COP(=O)([O-])OP(=O)([O-])[O-])[C@@H](O)[C@H]1O
Status: approved, chemically balanced.
Gene Ontology function: GO:0009022 tRNA nucleotidyltransferase activity
Cross-references: EcoCyc TRNA-NUCLEOTIDYLTRANSFERASE-RXN; MetaCyc TRNA-NUCLEOTIDYLTRANSFERASE-RXN; KEGG R07285
Specific form of: RNA(n+1) + phosphate = RNA(n) + a ribonucleoside 5'-diphosphate (RHEA:22096)

- Methylobacterium nodulans (strain LMG 21967 / CNCM I-2342 / ORS 2060): rph, Ribonuclease PH (B8IFR7; by sequence model)
- Methylobacterium radiotolerans (strain ATCC 27329 / DSM 1819 / JCM 2831 / NBRC 15690 / NCIMB 10815 / 0-1): rph, Ribonuclease PH (B1M4N1; by sequence model)
- Methylobacterium sp. (strain 4-46): rph, Ribonuclease PH (B0UP55; by sequence model)
- Methylocella silvestris (strain DSM 15510 / CIP 108128 / LMG 27833 / NCIMB 13906 / BL2): rph, Ribonuclease PH (B8ERN7; by sequence model)
- Methylococcus capsulatus (strain ATCC 33009 / NCIMB 11132 / Bath): rph, Ribonuclease PH (Q602N9; by sequence model)
- Methylorubrum extorquens (strain CM4 / NCIMB 13688) (Methylobacterium extorquens): rph, Ribonuclease PH (B7L092; by sequence model)
- Methylorubrum extorquens (strain PA1) (Methylobacterium extorquens): rph, Ribonuclease PH (A9VZR7; by sequence model)
- Methylorubrum populi (strain ATCC BAA-705 / NCIMB 13946 / BJ001) (Methylobacterium populi): rph, Ribonuclease PH (B1ZJ73; by sequence model)
- Moorella thermoacetica (strain ATCC 39073 / JCM 9320): rph, Ribonuclease PH (Q2RL40; by sequence model)
- Mycobacterium avium (strain 104): rph, Ribonuclease PH (A0QD04; by sequence model)
- Mycobacterium bovis (strain ATCC BAA-935 / AF2122/97): rph, Ribonuclease PH (Q7U076; by sequence model)
- Mycobacterium bovis (strain BCG / Pasteur 1173P2): rph, Ribonuclease PH (A1KID0; by sequence model)
- Mycobacterium bovis (strain BCG / Tokyo 172 / ATCC 35737 / TMC 1019): rph, Ribonuclease PH (C1AMY5; by sequence model)
- Mycobacterium leprae (strain Br4923): rph, Ribonuclease PH (B8ZR59; by sequence model)
- Mycobacterium leprae (strain TN): rph, Ribonuclease PH (P37939; by sequence model)
- Mycobacterium sp. (strain JLS): rph, Ribonuclease PH (A3Q379; by sequence model)
- Mycobacterium sp. (strain KMS): rph, Ribonuclease PH (A1UJV2; by sequence model)
- Mycobacterium sp. (strain MCS): rph, Ribonuclease PH (Q1B585; by sequence model)
- Mycobacterium tuberculosis (strain ATCC 25177 / H37Ra): rph, Ribonuclease PH (A5U240; by sequence model)
- Mycobacterium tuberculosis (strain ATCC 25618 / H37Rv): rph, Ribonuclease PH (P9WGZ7; by sequence model)
- Mycobacterium tuberculosis (strain CDC 1551 / Oshkosh): rph, Ribonuclease PH (P9WGZ6; by sequence model)
- Mycobacterium ulcerans (strain Agy99): rph, Ribonuclease PH (A0PUG0; by sequence model)
- Mycobacteroides abscessus (strain ATCC 19977 / DSM 44196 / CCUG 20993 / CIP 104536 / JCM 13569 / NCTC 13031 / TMC 1543 / L948) (Mycobacterium abscessus): rph, Ribonuclease PH (B1MLZ3; by sequence model)
- Mycolicibacterium gilvum (strain PYR-GCK) (Mycobacterium gilvum (strain PYR-GCK)): rph, Ribonuclease PH (A4T8F7; by sequence model)
- Mycolicibacterium paratuberculosis (strain ATCC BAA-968 / K-10) (Mycobacterium paratuberculosis): rph, Ribonuclease PH (Q73X87; by sequence model)
- Mycolicibacterium smegmatis (strain ATCC 700084 / mc(2)155) (Mycobacterium smegmatis): rph, Ribonuclease PH (A0R1W8; by sequence model)
- Mycolicibacterium vanbaalenii (strain DSM 7251 / JCM 13017 / BCRC 16820 / KCTC 9966 / NRRL B-24157 / PYR-1) (Mycobacterium vanbaalenii): rph, Ribonuclease PH (A1TD14; by sequence model)
- Myxococcus xanthus (strain DK1622): rph, Ribonuclease PH (Q1DAT4; by sequence model)
- Neisseria gonorrhoeae (strain ATCC 700825 / FA 1090): rph, Ribonuclease PH (Q5F840; by sequence model)
- Neisseria gonorrhoeae (strain NCCP11945): rph, Ribonuclease PH (B4RL28; by sequence model)
- Neisseria meningitidis serogroup A / serotype 4A (strain DSM 15465 / Z2491): rph, Ribonuclease PH (Q9JTN2; by sequence model)
- Neisseria meningitidis serogroup B (strain ATCC BAA-335 / MC58): rph, Ribonuclease PH (Q9JYN5; by sequence model)
- Neisseria meningitidis serogroup C (strain 053442): rph, Ribonuclease PH (A9M0T5; by sequence model)
- Neisseria meningitidis serogroup C / serotype 2a (strain ATCC 700532 / DSM 15464 / FAM18): rph, Ribonuclease PH (A1KUT9; by sequence model)
- Nitrobacter hamburgensis (strain DSM 10229 / NCIMB 13809 / X14): rph, Ribonuclease PH (Q1QRU5; by sequence model)
- Nitrobacter winogradskyi (strain ATCC 25391 / DSM 10237 / CIP 104748 / NCIMB 11846 / Nb-255): rph, Ribonuclease PH (Q3SW80; by sequence model)
- Nitrosococcus oceani (strain ATCC 19707 / BCRC 17464 / JCM 30415 / NCIMB 11848 / C-107): rph, Ribonuclease PH (Q3J8F0; by sequence model)
- Nitrosomonas europaea (strain ATCC 19718 / CIP 103999 / KCTC 2705 / NBRC 14298): rph, Ribonuclease PH (Q82XJ4; by sequence model)
- Nitrosomonas eutropha (strain DSM 101675 / C91 / Nm57): rph, Ribonuclease PH (Q0AJ79; by sequence model)
- Nitrosospira multiformis (strain ATCC 25196 / NCIMB 11849 / C 71): rph, Ribonuclease PH (Q2YCZ6; by sequence model)
- Nocardia farcinica (strain IFM 10152): rph, Ribonuclease PH (Q5Z0V1; by sequence model)
- Nocardioides sp. (strain ATCC BAA-499 / JS614): rph, Ribonuclease PH (A1SGA2; by sequence model)
- Nostoc punctiforme (strain ATCC 29133 / PCC 73102): rph, Ribonuclease PH (B2J9Q1; by sequence model)
- Nostoc sp. (strain PCC 7120 / SAG 25.82 / UTEX 2576): rph, Ribonuclease PH (Q8Z0M2; by sequence model)
- Oceanobacillus iheyensis (strain DSM 14371 / CIP 107618 / JCM 11309 / KCTC 3954 / HTE831): rph, Ribonuclease PH (Q8EPJ5; by sequence model)
- Paraburkholderia phymatum (strain DSM 17167 / CIP 108236 / LMG 21445 / STM815) (Burkholderia phymatum): rph, Ribonuclease PH (B2JEI0; by sequence model)
- Paraburkholderia phytofirmans (strain DSM 17436 / LMG 22146 / PsJN) (Burkholderia phytofirmans): rph, Ribonuclease PH (B2T6B5; by sequence model)
- Paraburkholderia xenovorans (strain LB400): rph, Ribonuclease PH (Q13V47; by sequence model)
- Parafrankia sp. (strain EAN1pec): rph, Ribonuclease PH (A8L766; by sequence model)
- Parasynechococcus marenigrum (strain WH8102): rph, Ribonuclease PH (Q7U9I1; by sequence model)
- Parvibaculum lavamentivorans (strain DS-1 / DSM 13023 / NCIMB 13966): rph, Ribonuclease PH (A7HZ45; by sequence model)
- Pasteurella multocida (strain Pm70): rph, Ribonuclease PH (Q9CJW5; by sequence model)
- Pectobacterium atrosepticum (strain SCRI 1043 / ATCC BAA-672) (Erwinia carotovora subsp. atroseptica): rph, Ribonuclease PH (Q6DAW2; by sequence model)
- Pectobacterium carotovorum subsp. carotovorum (strain PC1): rph, Ribonuclease PH (C6DIC7; by sequence model)
- Persephonella marina (strain DSM 14350 / EX-H1): rph, Ribonuclease PH (C0QTN9; by sequence model)
- Phenylobacterium zucineum (strain HLK1): rph, Ribonuclease PH (B4RC87; by sequence model)
- Photobacterium profundum (strain SS9): rph, Ribonuclease PH (Q6LVN8; by sequence model)
- Photorhabdus laumondii subsp. laumondii (strain DSM 15139 / CIP 105565 / TT01) (Photorhabdus luminescens subsp. laumondii): rph, Ribonuclease PH (Q7MAX2; by sequence model)
- Prochlorococcus marinus (strain MIT 9313): rph, Ribonuclease PH (Q7V4V8; by sequence model)
- Proteus mirabilis (strain HI4320): rph, Ribonuclease PH (B4F0W3; by sequence model)
- Pseudoalteromonas atlantica (strain T6c / ATCC BAA-1087): rph, Ribonuclease PH (Q15MV7; by sequence model)
- Pseudoalteromonas translucida (strain TAC 125): rph, Ribonuclease PH (Q3IJI0; by sequence model)
- Pseudomonas aeruginosa (strain ATCC 15692 / DSM 22644 / CIP 104116 / JCM 14847 / LMG 12228 / 1C / PRS 101 / PAO1): rph, Ribonuclease PH (P50597; by sequence model)
- Pseudomonas aeruginosa (strain LESB58): rph, Ribonuclease PH (B7V5M5; by sequence model)
- Pseudomonas aeruginosa (strain UCBPP-PA14): rph, Ribonuclease PH (Q02E28; by sequence model)
- Pseudomonas fluorescens (strain ATCC BAA-477 / NRRL B-23932 / Pf-5): rph, Ribonuclease PH (Q4K3R6; by sequence model)
- Pseudomonas fluorescens (strain Pf0-1): rph, Ribonuclease PH (Q3K4M0; by sequence model)
- Pseudomonas fluorescens (strain SBW25): rph, Ribonuclease PH (C3K479; by sequence model)
- Pseudomonas paraeruginosa (strain DSM 24068 / PA7) (Pseudomonas aeruginosa (strain PA7)): rph, Ribonuclease PH (A6VEE1; by sequence model)
- Pseudomonas putida (strain ATCC 47054 / DSM 6125 / CFBP 8728 / NCIMB 11950 / KT2440): rph, Ribonuclease PH (Q88C89; by sequence model)
- Pseudomonas putida (strain ATCC 700007 / DSM 6899 / JCM 31910 / BCRC 17059 / LMG 24140 / F1): rph, Ribonuclease PH (A5WB10; by sequence model)
- Pseudomonas putida (strain GB-1): rph, Ribonuclease PH (B0KQ94; by sequence model)
- Pseudomonas putida (strain W619): rph, Ribonuclease PH (B1J4L4; by sequence model)
- Pseudomonas syringae pv. syringae (strain B728a): rph, Ribonuclease PH (Q4ZZY6; by sequence model)
- Pseudomonas syringae pv. tomato (strain ATCC BAA-871 / DC3000): rph, Ribonuclease PH (Q88BE0; by sequence model)
- Psychrobacter arcticus (strain DSM 17307 / VKM B-2377 / 273-4): rph, Ribonuclease PH (Q4FQJ5; by sequence model)
- Psychrobacter cryohalolentis (strain ATCC BAA-1226 / DSM 17306 / VKM B-2378 / K5): rph, Ribonuclease PH (Q1Q8S2; by sequence model)
- Psychrobacter sp. (strain PRwf-1): rph, Ribonuclease PH (A5WHJ0; by sequence model)
- Psychromonas ingrahamii (strain DSM 17664 / CCUG 51855 / 37): rph, Ribonuclease PH (A1T097; by sequence model)
- Ralstonia nicotianae (strain ATCC BAA-1114 / GMI1000) (Ralstonia solanacearum): rph, Ribonuclease PH (Q8XXF5; by sequence model)
- Ralstonia pickettii (strain 12J): rph, Ribonuclease PH (B2U8D8; by sequence model)
- Rhizobium etli (strain ATCC 51251 / DSM 11541 / JCM 21823 / NBRC 15573 / CFN 42): rph, Ribonuclease PH (Q2KDA1; by sequence model)
- Rhizobium etli (strain CIAT 652): rph, Ribonuclease PH (B3PZA2; by sequence model)
- Rhizobium johnstonii (strain DSM 114642 / LMG 32736 / 3841) (Rhizobium leguminosarum bv. viciae): rph, Ribonuclease PH (Q1MMD1; by sequence model)
- Rhizobium leguminosarum bv. trifolii (strain WSM2304): rph, Ribonuclease PH (B5ZMW8; by sequence model)
- Rhizobium meliloti (strain 1021) (Ensifer meliloti) (Sinorhizobium meliloti): rph, Ribonuclease PH (Q92SK2; by sequence model)
- Rhizobium rhizogenes (strain K84 / ATCC BAA-868) (Agrobacterium radiobacter): rph, Ribonuclease PH (B9J7T9; by sequence model)
- Rhizorhabdus wittichii (strain DSM 6014 / CCUG 31198 / JCM 15750 / NBRC 105917 / EY 4224 / RW1) (Sphingomonas wittichii): rph, Ribonuclease PH (A5V3R9; by sequence model)
- Rhodococcus erythropolis (strain PR4 / NBRC 100887): rph, Ribonuclease PH (C1A1V2; by sequence model)
- Rhodopirellula baltica (strain DSM 10527 / NCIMB 13988 / SH1): rph, Ribonuclease PH (Q7URE2; by sequence model)
- Rhodopseudomonas palustris (strain ATCC BAA-98 / CGA009): rph, Ribonuclease PH (Q6NCY8; by sequence model)
- Rhodopseudomonas palustris (strain BisB18): rph, Ribonuclease PH (Q21CI6; by sequence model)
- Rhodopseudomonas palustris (strain BisB5): rph, Ribonuclease PH (Q13E56; by sequence model)
- Rhodopseudomonas palustris (strain HaA2): rph, Ribonuclease PH (Q2J324; by sequence model)
- Rhodopseudomonas palustris (strain TIE-1): rph, Ribonuclease PH (B3Q968; by sequence model)
- Rhodospirillum rubrum (strain ATCC 11170 / ATH 1.1.1 / DSM 467 / LMG 4362 / NCIMB 8255 / S1): rph, Ribonuclease PH (Q2RN60; by sequence model)
- Rickettsia africae (strain ESF-5): rph, Ribonuclease PH (C3PP75; by sequence model)
- Rickettsia akari (strain Hartford): rph, Ribonuclease PH (A8GPB9; by sequence model)
- Rickettsia bellii (strain OSU 85-389): rph, Ribonuclease PH (A8GW25; by sequence model)
- Rickettsia bellii (strain RML369-C): rph, Ribonuclease PH (Q1RIX6; by sequence model)
- Rickettsia canadensis (strain McKiel): rph, Ribonuclease PH (A8EY33; by sequence model)
- Rickettsia conorii (strain ATCC VR-613 / Malish 7): rph, Ribonuclease PH (Q92GZ7; by sequence model)
- Rickettsia felis (strain ATCC VR-1525 / URRWXCal2) (Rickettsia azadi): rph, Ribonuclease PH (Q4UJN4; by sequence model)
- Rickettsia peacockii (strain Rustic): rph, Ribonuclease PH (C4K2U2; by sequence model)
- Rickettsia prowazekii (strain Madrid E): rph, Ribonuclease PH (Q9ZCT5; by sequence model)
- Rickettsia rickettsii (strain Iowa): rph, Ribonuclease PH (B0BUM3; by sequence model)
- Rickettsia rickettsii (strain Sheila Smith): rph, Ribonuclease PH (A8GT33; by sequence model)
- Roseobacter denitrificans (strain ATCC 33942 / OCh 114) (Erythrobacter sp. (strain OCh 114)) (Roseobacter denitrificans): rph, Ribonuclease PH (Q16D02; by sequence model)
- Ruegeria pomeroyi (strain ATCC 700808 / DSM 15171 / DSS-3) (Silicibacter pomeroyi): rph, Ribonuclease PH (Q5LWF6; by sequence model)
- Ruegeria sp. (strain TM1040) (Silicibacter sp.): rph, Ribonuclease PH (Q1GCL2; by sequence model)
- Ruminiclostridium cellulolyticum (strain ATCC 35319 / DSM 5812 / JCM 6584 / H10) (Clostridium cellulolyticum): rph, Ribonuclease PH (B8I1A8; by sequence model)
- Saccharophagus degradans (strain 2-40 / ATCC 43961 / DSM 17024): rph, Ribonuclease PH (Q21EE1; by sequence model)
- Saccharopolyspora erythraea (strain ATCC 11635 / DSM 40517 / JCM 4748 / NBRC 13426 / NCIMB 8594 / NRRL 2338): rph, Ribonuclease PH (A4F913; by sequence model)
- Salinispora arenicola (strain CNS-205): rph, Ribonuclease PH (A8M4I1; by sequence model)
- Salinispora tropica (strain ATCC BAA-916 / DSM 44818 / JCM 13857 / NBRC 105044 / CNB-440): rph, Ribonuclease PH (A4X3X5; by sequence model)
- Salmonella agona (strain SL483): rph, Ribonuclease PH (B5EXE7; by sequence model)
- Salmonella arizonae (strain ATCC BAA-731 / CDC346-86 / RSK2980): rph, Ribonuclease PH (A9MKN2; by sequence model)
- Salmonella choleraesuis (strain SC-B67): rph, Ribonuclease PH (Q57I99; by sequence model)
- Salmonella dublin (strain CT_02021853): rph, Ribonuclease PH (B5FM66; by sequence model)
- Salmonella enteritidis PT4 (strain P125109): rph, Ribonuclease PH (B5R5G7; by sequence model)
- Salmonella gallinarum (strain 287/91 / NCTC 13346): rph, Ribonuclease PH (B5RG80; by sequence model)
- Salmonella heidelberg (strain SL476): rph, Ribonuclease PH (B4T9Y6; by sequence model)
- Salmonella newport (strain SL254): rph, Ribonuclease PH (B4SXE4; by sequence model)
- Salmonella paratyphi A (strain AKU_12601): rph, Ribonuclease PH (B5BI17; by sequence model)
- Salmonella paratyphi A (strain ATCC 9150 / SARB42): rph, Ribonuclease PH (Q5PC25; by sequence model)
- Salmonella schwarzengrund (strain CVM19633): rph, Ribonuclease PH (B4TZY4; by sequence model)
- Salmonella typhi: rph, Ribonuclease PH (P0A2C4; by sequence model)
- Salmonella typhimurium (strain LT2 / SGSC1412 / ATCC 700720): rph, Ribonuclease PH (P0A2C3; by sequence model)
- Serratia proteamaculans (strain 568): rph, Ribonuclease PH (A8GLF0; by sequence model)
- Shewanella amazonensis (strain ATCC BAA-1098 / SB2B): rph, Ribonuclease PH (A1S2C5; by sequence model)
- Shewanella baltica (strain OS155 / ATCC BAA-1091): rph, Ribonuclease PH (A3CZI9; by sequence model)
- Shewanella baltica (strain OS185): rph, Ribonuclease PH (A6WI99; by sequence model)
- Shewanella baltica (strain OS195): rph, Ribonuclease PH (A9KXZ7; by sequence model)
- Shewanella baltica (strain OS223): rph, Ribonuclease PH (B8E4I8; by sequence model)
- Shewanella denitrificans (strain OS217 / ATCC BAA-1090 / DSM 15013): rph, Ribonuclease PH (Q12SG2; by sequence model)
- Shewanella frigidimarina (strain NCIMB 400): rph, Ribonuclease PH (Q07WF3; by sequence model)
- Shewanella halifaxensis (strain HAW-EB4): rph, Ribonuclease PH (B0TQK4; by sequence model)
- Shewanella loihica (strain ATCC BAA-1088 / PV-4): rph, Ribonuclease PH (A3QIQ6; by sequence model)
- Shewanella oneidensis (strain ATCC 700550 / JCM 31522 / CIP 106686 / LMG 19005 / NCIMB 14063 / MR-1): rph, Ribonuclease PH (Q8E9L4; by sequence model)
- Shewanella pealeana (strain ATCC 700345 / ANG-SQ1): rph, Ribonuclease PH (A8H9B7; by sequence model)
- Shewanella piezotolerans (strain WP3 / JCM 13877): rph, Ribonuclease PH (B8CM22; by sequence model)
- Shewanella putrefaciens (strain CN-32 / ATCC BAA-453): rph, Ribonuclease PH (A4Y2K5; by sequence model)
- Shewanella sediminis (strain HAW-EB3): rph, Ribonuclease PH (A8FQ68; by sequence model)
- Shewanella sp. (strain ANA-3): rph, Ribonuclease PH (A0L1S6; by sequence model)
- Shewanella sp. (strain MR-4): rph, Ribonuclease PH (Q0HE49; by sequence model)
- Shewanella sp. (strain MR-7): rph, Ribonuclease PH (Q0HZV0; by sequence model)
- Shewanella sp. (strain W3-18-1): rph, Ribonuclease PH (A1RET8; by sequence model)
- Shewanella woodyi (strain ATCC 51908 / MS32): rph, Ribonuclease PH (B1KL12; by sequence model)
- Shigella boydii serotype 18 (strain CDC 3083-94 / BS512): rph, Ribonuclease PH (B2TTV7; by sequence model)
- Shigella boydii serotype 4 (strain Sb227): rph, Ribonuclease PH (Q31UY3; by sequence model)
- Shigella dysenteriae serotype 1 (strain Sd197): rph, Ribonuclease PH (Q329L3; by sequence model)
- Shigella flexneri: rph, Ribonuclease PH (Q83PN2; by sequence model)
- Shigella flexneri serotype 5b (strain 8401): rph, Ribonuclease PH (Q0SYH0; by sequence model)
- Shigella sonnei (strain Ss046): rph, Ribonuclease PH (Q3YW05; by sequence model)
- Shouchella clausii (strain KSM-K16) (Alkalihalobacillus clausii): rph, Ribonuclease PH (Q5WEM3; by sequence model)
- Sinorhizobium fredii (strain NBRC 101917 / NGR234): rph, Ribonuclease PH (C3MEJ1; by sequence model)
- Sinorhizobium medicae (strain WSM419) (Ensifer medicae): rph, Ribonuclease PH (A6U5E0; by sequence model)
- Sodalis glossinidius (strain morsitans): rph, Ribonuclease PH (Q2NQT7; by sequence model)
- Solibacter usitatus (strain Ellin6076): rph, Ribonuclease PH (Q01NZ9; by sequence model)
- Sphingopyxis alaskensis (strain DSM 13593 / LMG 18877 / RB2256) (Sphingomonas alaskensis): rph, Ribonuclease PH (Q1GWJ5; by sequence model)
- Stenotrophomonas maltophilia (strain K279a): rph, Ribonuclease PH (B2FT17; by sequence model)
- Stenotrophomonas maltophilia (strain R551-3): rph, Ribonuclease PH (B4SU06; by sequence model)
- Streptomyces avermitilis (strain ATCC 31267 / DSM 46492 / JCM 5070 / NBRC 14893 / NCIMB 12804 / NRRL 8165 / MA-4680): rph, Ribonuclease PH (Q82D17; by sequence model)
- Streptomyces coelicolor (strain ATCC BAA-471 / A3(2) / M145): rph, Ribonuclease PH (Q9S2H7; by sequence model)
- Streptomyces griseus subsp. griseus (strain JCM 4626 / CBS 651.72 / NBRC 13350 / KCC S-0626 / ISP 5235): rph, Ribonuclease PH (B1VVV6; by sequence model)
- Stutzerimonas stutzeri (strain A1501) (Pseudomonas stutzeri): rph, Ribonuclease PH (A4VGR8; by sequence model)
- Sulfurihydrogenibium sp. (strain YO3AOP1): rph, Ribonuclease PH (B2V890; by sequence model)
- Symbiobacterium thermophilum (strain DSM 24528 / JCM 14929 / IAM 14863 / T): rph, Ribonuclease PH (Q67SL5; by sequence model)
- Synechococcus elongatus (strain ATCC 33912 / PCC 7942 / FACHB-805) (Anacystis nidulans R2): rph, Ribonuclease PH (Q31PB6; by sequence model)
- Synechococcus sp. (strain ATCC 27144 / PCC 6301 / SAUG 1402/1) (Anacystis nidulans): rph, Ribonuclease PH (Q5N4V3; by sequence model)
- Synechococcus sp. (strain CC9605): rph, Ribonuclease PH (Q3AMY6; by sequence model)
- Synechococcus sp. (strain JA-2-3B'a(2-13)) (Cyanobacteria bacterium Yellowstone B-Prime): rph, Ribonuclease PH (Q2JKT3; by sequence model)
- Synechococcus sp. (strain JA-3-3Ab) (Cyanobacteria bacterium Yellowstone A-Prime): rph, Ribonuclease PH (Q2JRJ9; by sequence model)
- Syntrophomonas wolfei subsp. wolfei (strain DSM 2245B / Goettingen): rph, Ribonuclease PH (Q0AZR6; by sequence model)
- Syntrophus aciditrophicus (strain SB): rph, Ribonuclease PH (Q2LTS3; by sequence model)
- Teredinibacter turnerae (strain ATCC 39867 / T7901): rph, Ribonuclease PH (C5BLF9; by sequence model)
- Thermoanaerobacter pseudethanolicus (strain ATCC 33223 / 39E) (Clostridium thermohydrosulfuricum): rph, Ribonuclease PH (B0KBM5; by sequence model)
- Thermoanaerobacter sp. (strain X514): rph, Ribonuclease PH (B0K3T4; by sequence model)
- Thermodesulfovibrio yellowstonii (strain ATCC 51303 / DSM 11347 / YP87): rph, Ribonuclease PH (B5YFY8; by sequence model)
- Thermosynechococcus vestitus (strain NIES-2133 / IAM M-273 / BP-1): rph, Ribonuclease PH (Q8DLA4; by sequence model)
- Thioalkalivibrio sulfidiphilus (strain HL-EbGR7): rph, Ribonuclease PH (B8GPB2; by sequence model)
- Tolumonas auensis (strain DSM 9187 / NBRC 110442 / TA 4): rph, Ribonuclease PH (C4L818; by sequence model)
- Trichlorobacter lovleyi (strain ATCC BAA-1151 / DSM 17278 / SZ) (Geobacter lovleyi): rph, Ribonuclease PH (B3E3D2; by sequence model)
- Trichormus variabilis (strain ATCC 29413 / PCC 7937) (Anabaena variabilis): rph, Ribonuclease PH (Q3M9Q2; by sequence model)
- Tropheryma whipplei (strain TW08/27) (Whipple's bacillus): rph, Ribonuclease PH (Q83HF6; by sequence model)
- Tropheryma whipplei (strain Twist) (Whipple's bacillus): rph, Ribonuclease PH (Q83FT1; by sequence model)
- Vibrio atlanticus (strain LGP32) (Vibrio splendidus (strain Mel32)): rph, Ribonuclease PH (B7VHJ7; by sequence model)
- Vibrio cholerae serotype O1 (strain ATCC 39315 / El Tor Inaba N16961): rph, Ribonuclease PH (Q9KVD6; by sequence model)
- Vibrio parahaemolyticus serotype O3:K6 (strain RIMD 2210633): rph, Ribonuclease PH (Q87T93; by sequence model)
- Vibrio vulnificus (strain CMCP6): rph, Ribonuclease PH (Q8DDX4; by sequence model)
- Vibrio vulnificus (strain YJ016): rph, Ribonuclease PH (Q7MPT3; by sequence model)
- Xanthobacter versatilis: rph, Ribonuclease PH (A7IID4; by sequence model)
- Xanthomonas campestris pv. campestris (strain 8004): rph, Ribonuclease PH (Q4UY39; by sequence model)
- Xanthomonas campestris pv. campestris (strain ATCC 33913 / DSM 3586 / NCPPB 528 / LMG 568 / P 25): rph, Ribonuclease PH (Q8P5T5; by sequence model)
- Xanthomonas campestris pv. campestris (strain B100): rph, Ribonuclease PH (B0RP96; by sequence model)
- Xanthomonas citri pv. citri (strain 306): rph, Ribonuclease PH (Q8PH63; by sequence model)
- Xanthomonas euvesicatoria pv. vesicatoria (strain 85-10) (Xanthomonas campestris pv. vesicatoria): rph, Ribonuclease PH (Q3BPR8; by sequence model)
- Xanthomonas oryzae pv. oryzae (strain MAFF 311018): rph, Ribonuclease PH (Q2P6N2; by sequence model)
- Xanthomonas oryzae pv. oryzae (strain PXO99A): rph, Ribonuclease PH (B2SLL1; by sequence model)
- Xylella fastidiosa (strain 9a5c): rph, Ribonuclease PH (Q9PD74; by sequence model)
- Xylella fastidiosa (strain M12): rph, Ribonuclease PH (B0U6W7; by sequence model)
- Xylella fastidiosa (strain M23): rph, Ribonuclease PH (B2IA38; by sequence model)
- Xylella fastidiosa (strain Temecula1 / ATCC 700964): rph, Ribonuclease PH (Q87DG3; by sequence model)
- Yersinia enterocolitica serotype O:8 / biotype 1B (strain NCTC 13174 / 8081): rph, Ribonuclease PH (A1JHW7; by sequence model)
- Yersinia pestis: rph, Ribonuclease PH (Q8ZJP8; by sequence model)
- Yersinia pestis (strain Pestoides F): rph, Ribonuclease PH (A4TSE2; by sequence model)
- Yersinia pestis bv. Antiqua (strain Angola): rph, Ribonuclease PH (A9R668; by sequence model)
- Yersinia pestis bv. Antiqua (strain Antiqua): rph, Ribonuclease PH (Q1C262; by sequence model)
- Yersinia pestis bv. Antiqua (strain Nepal516): rph, Ribonuclease PH (Q1CCZ7; by sequence model)
- Yersinia pseudotuberculosis serotype I (strain IP32953): rph, Ribonuclease PH (Q66GE1; by sequence model)
- Yersinia pseudotuberculosis serotype IB (strain PB1/+): rph, Ribonuclease PH (B2JYM8; by sequence model)
- Yersinia pseudotuberculosis serotype O:1b (strain IP 31758): rph, Ribonuclease PH (A7FCS9; by sequence model)
- Yersinia pseudotuberculosis serotype O:3 (strain YPIII): rph, Ribonuclease PH (B1JQX8; by sequence model)
- Zymomonas mobilis subsp. mobilis (strain ATCC 31821 / ZM4 / CP4): rph, Ribonuclease PH (Q5NRL6; by sequence model)

Literature: PMID:2455297, PMID:3275667
